Regulator: SNAI1 (snail family transcriptional repressor 1)
Organism: Homo sapiens
Source: CollecTRI2
Regulator class: DNA-binding transcription factor
Content: signed links from curated resources and from text mining of abstracts (ExTRI2); counts in brackets are statements of an increase or a decrease

Activated targets (180):
- POSTN: ExTRI2; PMID 23059020
- MMP14: ExTRI2 (17 up, 0 down); PMID 25681470, 26234766, 26362312, 21288898, 15026811, 34537302, 32629890, 28645305 and 5 more
- BMP4: ExTRI2 (2 up, 0 down); PMID 9635903
- ACTA1: ExTRI2 (8 up, 1 down); PMID 29588342, 21590708, 29328529, 28611395, 32570756, 32868830, 25875044, 21853110 and 1 more
- CD34: ExTRI2 (2 up, 0 down); PMID 30975732
- TWIST1: ExTRI2, NTNU Curated (2 up, 2 down); PMID 22006115, 19412634, 20332670, 15380614, 21317430, 19414595
- CXCR4: ExTRI2 (4 up, 0 down); PMID 29032338, 19459330, 19815713
- HAS2 (hyaluronan synthase 2): ExTRI2; PMID 32774770
- LOX (lysyl oxidase): ExTRI2 (4 up, 0 down); PMID 30321593, 16294032
- HIF1A: ExTRI2 (2 up, 1 down); PMID 30975732, 26781174, 24859886, 28764685
- RDX: ExTRI2 (2 up, 0 down); PMID 34313784, 35740931
- RPS6KB1: ExTRI2; PMID 24859886
- REXO1: ExTRI2; PMID 25076938
- VEGFA: ExTRI2 (6 up, 0 down); PMID 32541667, 26154142, 18852147, 23151184, 29644003
- KRT16: ExTRI2; PMID 34537302
- PCA3: ExTRI2 (2 up, 0 down); PMID 35180654, 27743381
- SNORD13: ExTRI2; PMID 30770873
- EPB41L5: ExTRI2; PMID 27617643
- FAM3B: ExTRI2; PMID 32442162
- LHX2: ExTRI2; PMID 18655182
- VIM: ExTRI2, NTNU Curated (49 up, 5 down); PMID 12632084, 27532429, 19860811, 27480627, 31906986, 30015856, 29032338, 23246564 and 53 more
- CLDN11: ExTRI2 (2 up, 0 down); PMID 30664792, 36354184
- MMP7: ExTRI2 (4 up, 0 down); PMID 15026811, 20637111, 26845447, 25511739
- MIR661: ExTRI2; PMID 20543867
- CTSB: ExTRI2 (2 up, 0 down); PMID 30818851
- MAPK1: ExTRI2 (4 up, 1 down); PMID 26207671, 24916398, 30770779, 21093414, 25122124
- ZNF395: ExTRI2; PMID 37970347
- IL6: ExTRI2 (4 up, 2 down); PMID 32906766, 32570756, 25303734, 34826187, 23799116
- CHGA: ExTRI2; PMID 20166136
- TNF: ExTRI2, IntAct (2 up, 2 down); PMID 25314079, 32906766, 25505127
- ABCG2: ExTRI2 (2 up, 1 down); PMID 28825695, 30405889, 32679188, 33390536
- TGFB3: ExTRI2, NTNU Curated (3 up, 0 down); PMID 18799618
- ELK1: ExTRI2; PMID 25122124
- HK3: ExTRI2; PMID 33980323
- MSN: ExTRI2; PMID 22439598, 34876945
- NMU: ExTRI2 (2 up, 0 down); PMID 27450890
- IL17A: ExTRI2 (2 up, 0 down); PMID 25505127
- FN1: ExTRI2, TRRUST, NTNU Curated, DoRothEA_A (29 up, 1 down); PMID 22223884, 21361876, 34571852, 21590708, 30679767, 27999189, 12161443, 29363574 and 19 more
- RIPK1: ExTRI2; PMID 29880840
- KLRC1: ExTRI2 (2 up, 0 down); PMID 23509364
- AKT1: ExTRI2 (8 up, 1 down); PMID 32664538, 26207671, 24604208, 25003810, 22158034, 17187756, 30770779, 28648644
- ALDH1A1: ExTRI2; PMID 19450560, 27836546
- TGFB1: ExTRI2 (3 up, 2 down); PMID 29449696, 36735787, 24253315, 36704936
- ENO2: ExTRI2; PMID 20166136
- USP29: ExTRI2; PMID 32968046
- FAP: ExTRI2 (3 up, 0 down); PMID 29410133
- IFNB1: ExTRI2; PMID 34379517
- EGFR: ExTRI2; PMID 24916398
- STK11: ExTRI2; PMID 36791282
- PC (pyruvate carboxylase): ExTRI2; PMID 30915350, 22637725
- LYPLA2: ExTRI2; PMID 28065656
- ABCB1: ExTRI2 (14 up, 0 down); PMID 31774615, 29979729, 28825695, 34876945, 34313784, 29798292, 28322937, 27057280 and 1 more
- NECTIN1 (nectin cell adhesion molecule 1): ExTRI2 (2 up, 1 down); PMID 20543867, 32667144
- CCNE1 (cyclin E1): ExTRI2; PMID 29363574
- MMP2: ExTRI2 (32 up, 1 down); PMID 19322522, 33614644, 37143106, 26305619, 22107747, 17512761, 12632084, 15026811 and 22 more
- ROR2: ExTRI2 (3 up, 0 down); PMID 21342370
- ALB (albumin): ExTRI2; PMID 27240252
- CDH11: ExTRI2 (6 up, 0 down); PMID 29269046, 25303734
- MIR33B: ExTRI2; PMID 29383119
- ENO1: ExTRI2; PMID 31889896
- ALCAM (activated leukocyte cell adhesion molecule): ExTRI2; PMID 34537302
- KIF23: ExTRI2; PMID 34038147
- ITGB1: ExTRI2 (2 up, 0 down); PMID 28806534, 29635896
- BCL2: ExTRI2; PMID 27239445
- CXCR2: ExTRI2 (3 up, 0 down); PMID 29703902
- SMAD2 (SMAD family member 2): ExTRI2; PMID 36735787, 23761168
- FOXC1: ExTRI2; PMID 22991501
- AFP: ExTRI2; PMID 27240252
- MYCN: ExTRI2 (2 up, 0 down); PMID 21646478, 31211947
- TXN: ExTRI2 (2 up, 0 down); PMID 31673056
- CDH2: ExTRI2, TRRUST (13 up, 4 down); PMID 21796367, 33158479, 28925484, 28611395, 25875044, 23431386, 20332670, 34450198 and 17 more
- CD274: ExTRI2 (3 up, 0 down); PMID 33471184, 33803139, 29954240
- PROCR: ExTRI2; PMID 34537302
- FUT4: ExTRI2; PMID 25076938
- H19: ExTRI2; PMID 31081061
- RAF1: ExTRI2; PMID 25607597
- FOXM1: ExTRI2; PMID 24162662
- DDR2: ExTRI2; PMID 33603168, 36713812
- NANOG: ExTRI2 (8 up, 3 down); PMID 25003810, 21929801, 26484184, 25504116, 20026903, 29475734, 25240402, 30405889 and 2 more
- SERPINE1: ExTRI2, SIGNOR, GEREDB (5 up, 1 down); PMID 19055748, 22610405, 29584619, 19010789
- YAP1: ExTRI2; PMID 31383647, 31601778, 28112996, 27076520
- TWIST2: ExTRI2; PMID 20332670
- BMI1: ExTRI2 (2 up, 0 down); PMID 28424413, 27057280
- PBX3: ExTRI2; PMID 29391352
- ZNF281 (zinc finger protein 281): ExTRI2 (2 up, 0 down); PMID 24185900, 24838609
- PLAUR: ExTRI2 (3 up, 0 down); PMID 26889270, 19784072
- SPARC: ExTRI2 (5 up, 0 down); PMID 24253315, 18089802
- MIRLET7I: ExTRI2; PMID 30770873
- WNT5A: ExTRI2 (4 up, 0 down); PMID 21342370, 23799116
- PAPSS2: ExTRI2; PMID 29955124
- CDC42: ExTRI2 (2 up, 0 down); PMID 29745557, 25172658
- FOXQ1: ExTRI2; PMID 36183845
- PARD3: ExTRI2 (2 up, 2 down); PMID 33931921, 27463802
- TGFBR1: ExTRI2; PMID 29228645
- POU5F1: ExTRI2 (4 up, 1 down); PMID 25076938, 30405889, 27057280, 31026063, 24489910
- FLNA (filamin A): ExTRI2; PMID 28778796
- CDK2 (cyclin dependent kinase 2): ExTRI2 (2 up, 0 down); PMID 29363574
- PTK2: ExTRI2 (2 up, 0 down); PMID 34537302, 26358373
- CLDN2: ExTRI2; PMID 32603821
- ID1: ExTRI2; PMID 18089802
- RNF20: ExTRI2; PMID 33364200
- LEF1: ExTRI2 (3 up, 0 down); PMID 31463973, 12161443, 27504909, 30411085
- RHOA: ExTRI2 (4 up, 1 down); PMID 25172658, 29745557, 24137327, 38141763, 16552952
- PKM: ExTRI2; PMID 24859886
- NEU1: ExTRI2; PMID 26932374
- SMAD1: ExTRI2; PMID 25003810
- STAT3: ExTRI2 (3 up, 0 down); PMID 34537302, 24617993, 28284859
- SPON2: ExTRI2; PMID 36528128
- ETS1: ExTRI2; PMID 18234959, 21861700
- LCN2: ExTRI2; PMID 23143679
- CCL5: ExTRI2, IntAct; PMID 25314079
- MMP11 (matrix metallopeptidase 11): ExTRI2; PMID 23151184
- TBX3: ExTRI2; PMID 22154512
- CCL2: ExTRI2, IntAct (2 up, 0 down); PMID 25314079, 23143679
- HMGB1: ExTRI2; PMID 34139308
- HBEGF: ExTRI2, TRRUST, DoRothEA_A (4 up, 0 down); PMID 22641673, 18852147
- CMTM6: ExTRI2; PMID 33803139
- STARD10: ExTRI2 (2 up, 1 down); PMID 20543867, 32667144
- VEGFD: ExTRI2; PMID 35282047
- PTP4A3: ExTRI2, NTNU Curated (3 up, 0 down); PMID 21811102, 17545014
- EZR: ExTRI2 (2 up, 0 down); PMID 32664538, 35740931, 34313784
- FLT4: ExTRI2 (2 up, 0 down); PMID 26147525
- ALX1: ExTRI2; PMID 36690674
- FSCN1 (fascin actin-bundling protein 1): ExTRI2 (2 up, 0 down); PMID 29371698
- MMP1 (matrix metallopeptidase 1): ExTRI2; PMID 15026811
- TGFB2: ExTRI2 (3 up, 0 down); PMID 23761168, 23799116
- CSF1R (colony stimulating factor 1 receptor): ExTRI2; PMID 32304779
- FOXC2: ExTRI2 (2 up, 0 down); PMID 20713713, 17537911
- HMGA2: ExTRI2 (2 up, 0 down); PMID 36945110
- ROCK1: ExTRI2; PMID 29343969
- TNFSF11: ExTRI2; PMID 18535913
- FAS: ExTRI2; PMID 35093882
- SNAI2: ExTRI2 (6 up, 9 down); PMID 31165775, 29969465, 28611395, 20332670, 20713713, 23322385, 12023284, 30943047 and 7 more
- SRC: ExTRI2 (2 up, 3 down); PMID 36119827, 34537302, 24565133
- CXCL8: ExTRI2 (6 up, 0 down); PMID 21640118, 33033709, 27196940, 34826187, 23799116
- COL1A1 (collagen type I alpha 1 chain): ExTRI2 (3 up, 0 down); PMID 34571852, 31145904, 23236489
- HCAR1: ExTRI2 (2 up, 0 down); PMID 31666207, 33293196
- CTSL: ExTRI2 (4 up, 0 down); PMID 30964885, 26069256, 30199553
- TGFBR2: ExTRI2; PMID 24253315, 22028892
- CXCL2: ExTRI2; PMID 35541899
- NT5E: ExTRI2 (4 up, 0 down); PMID 36159844, 36465484
- BGLAP (bone gamma-carboxyglutamate protein): ExTRI2; PMID 18655182
- KITLG: ExTRI2 (3 up, 0 down); PMID 24944064
- LCP1: ExTRI2; PMID 34127536
- CXCL3: ExTRI2 (6 up, 0 down); PMID 29703902, 33926817, 29241546
- NID1: ExTRI2 (2 up, 0 down); PMID 38001576
- NRP1: ExTRI2; PMID 32303680
- ITGA6: ExTRI2; PMID 20397042
- FOXK1: ExTRI2; PMID 29794466
- PLAU: ExTRI2, SIGNOR, GEREDB (6 up, 1 down); PMID 19055748, 26889270
- SERPINA1: ExTRI2 (2 up, 0 down); PMID 26015410, 25211665
- CD47: ExTRI2 (2 up, 0 down); PMID 29632713
- ZEB1: ExTRI2, NTNU Curated (23 up, 3 down); PMID 12161443, 34571852, 29259250, 30224721, 21317430, 21478908, 29363574, 28322937 and 6 more
- GPC1 (glypican 1): ExTRI2 (2 up, 0 down); PMID 32629890
- MMP9: ExTRI2 (27 up, 0 down); PMID 34571852, 29259250, 30224721, 18234959, 20578262, 25572817, 27065319, 27196940 and 16 more
- SOX2: ExTRI2 (3 up, 1 down); PMID 32541667, 31026063, 24489910
- CCN2: ExTRI2 (5 up, 0 down); PMID 27999189, 27748912, 34537302, 34844926, 37977070, 23760445
- ANKRD1: ExTRI2; PMID 34537302
- WNT5B: ExTRI2; PMID 38141763
- RAD51: ExTRI2; PMID 31749080
- LIN28A (lin-28 RNA binding posttranscriptional regulator A): ExTRI2; PMID 25240402
- BTRC: ExTRI2; PMID 32781057
- RAC1: ExTRI2 (4 up, 0 down); PMID 26207671
- VCAN: ExTRI2 (2 up, 0 down); PMID 29955124, 34537302
- ANXA2: ExTRI2; PMID 31894281
- CUX1: ExTRI2; PMID 30964885
- VWF: ExTRI2 (2 up, 0 down); PMID 30975732
- BIRC3: ExTRI2; PMID 25607597
- MMP13: ExTRI2 (2 up, 0 down); PMID 21342370, 34537302
- PPP3CA: ExTRI2; PMID 23196056
- ERCC1: ExTRI2, IntAct (7 up, 2 down); PMID 25314079, 20823140, 26348464, 23648546, 30563166, 33164868, 30668408
- ZNF652: ExTRI2 (2 up, 0 down); PMID 31000195, 36922340
- MMP15: ExTRI2 (2 up, 0 down); PMID 21920357
- CDKN2B: ExTRI2 (5 up, 0 down); PMID 20121949, 18183498
- CD44: ExTRI2 (5 up, 0 down); PMID 29187870, 28731185, 24565133, 26845447, 29131012
- PECAM1: ExTRI2 (2 up, 0 down); PMID 30975732
- PRKD3: ExTRI2; PMID 27743381
- ZEB2: ExTRI2 (4 up, 0 down); PMID 16391805, 18347095, 16899764, 29363574
- BCL2L1: ExTRI2 (2 up, 0 down); PMID 22267549, 25607597
- CHST2: ExTRI2; PMID 37095090

Repressed targets (190):
- EPCAM: ExTRI2; PMID 28192403
- ETV7: ExTRI2 (0 up, 3 down); PMID 30253797
- SIRT3: ExTRI2; PMID 29706653
- MIR34A: ExTRI2 (0 up, 4 down); PMID 22134354, 32304779, 30276140
- HNF1B: ExTRI2 (0 up, 2 down); PMID 17093497
- TXNIP: ExTRI2 (0 up, 2 down); PMID 31673056
- CXADRP1: ExTRI2 (0 up, 2 down); PMID 19597490
- PRSS8: ExTRI2; PMID 16541421
- MYF5: ExTRI2 (0 up, 3 down); PMID 29844345
- SCARA5: ExTRI2 (0 up, 4 down); PMID 24061576
- PRRX1: ExTRI2; PMID 31712603
- PRKAB1: ExTRI2; PMID 35883651
- LLGL2 (LLGL scribble cell polarity complex component 2): ExTRI2 (0 up, 2 down); PMID 22580609
- TJP1 (tight junction protein 1): ExTRI2 (1 up, 10 down); PMID 32603821, 32610119, 29050311, 25032732, 21853110, 25961453, 24607896, 26359454 and 3 more
- DLL4: ExTRI2 (0 up, 2 down); PMID 24894949
- NLRP3: ExTRI2 (0 up, 2 down); PMID 31673056
- CRMP1: ExTRI2; PMID 27321179
- MLXIPL: ExTRI2; PMID 25284588
- VDR: ExTRI2, TRRUST, GEREDB, NTNU Curated, DoRothEA_A (1 up, 34 down); PMID 15322538, 16804902, 20138990, 19502595, 19197242, 26210663, 35765066, 16886677 and 9 more
- MIR92B: ExTRI2; PMID 37867958
- ABCC5: ExTRI2; PMID 33390536
- CBR1: ExTRI2 (0 up, 8 down); PMID 19608733, 19010907, 23430757, 22787115
- HPGD: ExTRI2, SIGNOR, GEREDB (0 up, 7 down); PMID 19010907, 19820419, 16818638
- CASP1: ExTRI2; PMID 31673056
- ITGB4: ExTRI2, NTNU Curated (0 up, 2 down); PMID 23878399
- DSG2: ExTRI2 (0 up, 2 down); PMID 23261431, 15790452
- CCN5: ExTRI2; PMID 22552300
- DLK1: ExTRI2 (0 up, 4 down); PMID 30190790
- FOXA1: ExTRI2 (1 up, 2 down); PMID 29155818, 36171192, 27504909
- NPHS1: ExTRI2 (0 up, 4 down); PMID 23707238, 18202193, 18987114
- SNAI1: TRRUST, TFactS, NTNU Curated; PMID 16617148
- RETN: ExTRI2; PMID 32581589
- THBD: ExTRI2 (0 up, 2 down); PMID 20713448
- VCAM1 (vascular cell adhesion molecule 1): ExTRI2 (0 up, 2 down); PMID 34265344
- MIR590: ExTRI2; PMID 32303680
- JAK2 (Janus kinase 2): ExTRI2; PMID 25055044
- TULP3: ExTRI2; PMID 35344762
- EPHB3: ExTRI2 (0 up, 3 down); PMID 25277775
- MIR1295A: ExTRI2 (0 up, 2 down); PMID 26460733
- DPP4: ExTRI2; PMID 30134935
- CDH5: ExTRI2, NTNU Curated (1 up, 14 down); PMID 19046938, 24106276, 29193726, 29130522, 33435713, 33178429, 34308570
- CTNNB1: ExTRI2 (3 up, 5 down); PMID 25399738, 23582741, 22568942, 28806534, 25032732, 29290941, 22349639, 35426224 and 3 more
- DIO3: ExTRI2 (0 up, 4 down); PMID 30190790
- ASCL2: ExTRI2; PMID 31391555
- DLG1: ExTRI2, NTNU Curated (0 up, 2 down); PMID 18725271
- ELF3: ExTRI2; PMID 36457025
- CEBPA: ExTRI2 (1 up, 1 down); PMID 23689589, 30279163
- ABCC2: ExTRI2; PMID 33390536
- RUNX2: ExTRI2, NTNU Curated (0 up, 2 down); PMID 20215006, 19197242
- CXADR: ExTRI2, TRRUST (0 up, 2 down); PMID 10487759, 21791114
- CDKN1A: ExTRI2, NTNU Curated (1 up, 7 down); PMID 15555546, 28259904, 27463802, 25312940, 23322385
- ZFP36: ExTRI2 (0 up, 2 down); PMID 32784485
- FBXL5: ExTRI2; PMID 26536918
- PTX3: ExTRI2 (0 up, 2 down); PMID 29462303
- SERPINB5: ExTRI2, NTNU Curated (0 up, 9 down); PMID 22857708, 26207671, 23923074
- MYO5A: ExTRI2 (2 up, 1 down); PMID 19521958
- MEF2C: ExTRI2; PMID 28614716
- RBM47: ExTRI2; PMID 28680090
- MYC: ExTRI2 (1 up, 2 down); PMID 17395983, 18978814, 19784072
- RBM38: ExTRI2; PMID 28683467
- GADD45B: ExTRI2; PMID 27134688
- ABAT (4-aminobutyrate aminotransferase): ExTRI2 (0 up, 2 down); PMID 30662552
- MIR543: ExTRI2; PMID 32512343
- HNF4A: ExTRI2 (1 up, 8 down); PMID 17949712, 16826572, 33588137, 27041581, 33158813, 22139130, 23799116
- NOS2: ExTRI2 (0 up, 2 down); PMID 32906766
- GRB2: ExTRI2; PMID 28322937
- RIN1: ExTRI2, NTNU Curated (0 up, 5 down); PMID 18089779, 18160707, 19837165
- NUCLEOLIN: ExTRI2; PMID 35093882
- ADIPOQ: ExTRI2, NTNU Curated (0 up, 3 down); PMID 22595290, 23689589
- PTGS2: ExTRI2 (4 up, 6 down); PMID 23261444, 34571852, 32906766, 23994020, 25825445
- FBP1: ExTRI2 (0 up, 8 down); PMID 28848200, 32472219, 23453623, 32927665, 32323822, 30429463
- KIT: ExTRI2; PMID 25504116
- FGF21: ExTRI2 (0 up, 3 down); PMID 35726676
- RORA: ExTRI2; PMID 35605663
- PPARG: ExTRI2, NTNU Curated (1 up, 4 down); PMID 23689589, 30279163
- MYOD1: ExTRI2; PMID 29844345
- THBS1 (thrombospondin 1): TRRUST, DoRothEA_A (0 up, 2 down); PMID 19874710
- ASS1: ExTRI2; PMID 34184805
- PGP: ExTRI2 (1 up, 1 down); PMID 33291076, 22320957
- PRKCG (protein kinase C gamma): ExTRI2; PMID 36404918
- ENG: ExTRI2; PMID 30975732
- CD19: ExTRI2 (0 up, 4 down); PMID 23878399
- TCL1A: ExTRI2; PMID 25504116
- CLDN1: ExTRI2, NTNU Curated (1 up, 11 down); PMID 16232121, 28322937, 22408413, 23389293, 28759954, 36026589, 26161782, 24154488 and 3 more
- TP53: ExTRI2 (1 up, 13 down); PMID 25823924, 32494626, 20534591, 25607597, 27749822, 19107228, 30135214, 21391911
- MIR499A: ExTRI2; PMID 31138318
- EPHB2: ExTRI2 (0 up, 5 down); PMID 17395983, 27504909
- AR: ExTRI2; PMID 27409172, 24946803
- ESRP1: ExTRI2, NTNU Curated (1 up, 4 down); PMID 22961986, 29131012, 29431637
- ACAN: ExTRI2, GEREDB, NTNU Curated (1 up, 5 down); PMID 12917416, 18061568, 35216048, 21945074
- FASN: ExTRI2 (0 up, 2 down); PMID 25284588, 30013137
- PLD2: ExTRI2 (0 up, 2 down); PMID 26781944
- RIPK3 (receptor interacting serine/threonine kinase 3): ExTRI2; PMID 33288903
- ENC1: ExTRI2 (0 up, 3 down); PMID 17395983
- GLDC: ExTRI2; PMID 33869785
- KDR (kinase insert domain receptor): ExTRI2 (1 up, 1 down); PMID 26147525, 30150753, 21861700
- TSC2 (TSC complex subunit 2): ExTRI2; PMID 34485841
- CTTN: ExTRI2 (0 up, 2 down); PMID 24861866
- STIM1: ExTRI2; PMID 32483465
- ALPP: ExTRI2; PMID 28006818
- CDX2: ExTRI2 (0 up, 2 down); PMID 17599044, 20514449
- FHIT: ExTRI2 (0 up, 3 down); PMID 38069335
- PRMT5: ExTRI2; PMID 18347060
- CLDN3: ExTRI2, TRRUST, GEREDB, NTNU Curated (1 up, 5 down); PMID 19874710, 19597490, 16858414, 32603821
- GJA1: ExTRI2 (1 up, 5 down); PMID 17359298, 19781809, 24503443
- TIMP3: ExTRI2; PMID 19795442
- SCRT1: ExTRI2; PMID 11274425
- CST5: ExTRI2; PMID 26158294
- KRT18: ExTRI2 (0 up, 2 down); PMID 18307046
- SOCS3: ExTRI2 (0 up, 3 down); PMID 26794444
- ICAM1: ExTRI2 (0 up, 2 down); PMID 34265344
- CFC1: ExTRI2 (0 up, 4 down); PMID 27793090
- PGR: ExTRI2 (0 up, 2 down); PMID 34144151
- SCN5A: ExTRI2; PMID 17512504
- PLSCR4 (phospholipid scramblase 4): ExTRI2; PMID 27363667
- CYP19A1: ExTRI2, NTNU Curated (0 up, 6 down); PMID 11245431, 15833848, 16766568
- ESR1: ExTRI2 (1 up, 4 down); PMID 17761946, 28910558, 24014025, 25117069, 30964885
- MIR182: ExTRI2; PMID 27894095
- PNPLA2 (patatin like domain 2, triacylglycerol lipase): ExTRI2 (0 up, 3 down); PMID 27851965
- DSP: ExTRI2; PMID 34537302
- MIR34B: ExTRI2; PMID 22134354
- MIR375: ExTRI2 (0 up, 2 down); PMID 25055044
- CDKN2A: ExTRI2; PMID 29482580
- SLC2A5: ExTRI2 (0 up, 2 down); PMID 37062501
- TERT (telomerase reverse transcriptase): ExTRI2 (1 up, 2 down); PMID 26235880, 27191258, 29059385
- MIR128-2: ExTRI2 (0 up, 2 down); PMID 23019226, 30684287
- PEBP1: ExTRI2, TRRUST, NTNU Curated (1 up, 20 down); PMID 18477483, 19538137, 22248055, 17952120, 21150329, 34945007, 24224123, 20827424 and 10 more
- MIR206: ExTRI2; PMID 29844345
- NR5A2: ExTRI2; PMID 25504116
- EREG: ExTRI2 (0 up, 2 down); PMID 22307688, 22629832
- GLYAT: ExTRI2 (0 up, 2 down); PMID 33968740, 35463385
- CDH16: ExTRI2; PMID 17093497
- MIR203A: ExTRI2 (0 up, 2 down); PMID 24145190, 22514743
- MYB: ExTRI2 (0 up, 2 down); PMID 31391555
- CLDN4: ExTRI2; PMID 24293287
- MAP3K5: ExTRI2; PMID 31673056
- CASP3: ExTRI2; PMID 27463802
- PA2G4: ExTRI2, GEREDB (0 up, 2 down); PMID 20421926
- OTUD7A: ExTRI2, NTNU Curated (0 up, 4 down); PMID 23792447
- MARVELD3: ExTRI2 (0 up, 2 down); PMID 34338154, 22671593
- BRCA1: NTNU Curated; PMID 23011797
- CCND1: ExTRI2 (1 up, 1 down); PMID 27239445, 17468512
- MIB2: ExTRI2; PMID 16715130
- ATF3: ExTRI2 (0 up, 2 down); PMID 35726676
- STAR: ExTRI2 (0 up, 4 down); PMID 38109991, 37335164
- CDH3: ExTRI2; PMID 18202193
- CYLD: ExTRI2 (0 up, 6 down); PMID 19124656, 21577203, 31591386, 29880840
- ABCC1: ExTRI2 (1 up, 1 down); PMID 33097055, 27993985, 30583796
- GLI1: ExTRI2; PMID 19513567
- RELN: ExTRI2, NTNU Curated (0 up, 4 down); PMID 22393371
- CDH1: ExTRI2, HTRI, TRRUST, GOA, SIGNOR, NTNU Curated, Pavlidis2021, DoRothEA_A (41 up, 597 down); PMID 17671186, 12579345, 15311212, 16424022, 16502042, 16617148, 16804902, 19179606 and 534 more
- DAB2IP: ExTRI2; PMID 26336990
- OCLN: ExTRI2, GEREDB (1 up, 20 down); PMID 19597490, 12668723, 28322937, 32188584, 28678320, 35694541, 15833848, 32610119 and 11 more
- PFKM: ExTRI2; PMID 32927665
- TYMP: ExTRI2; PMID 30668408
- BAK1: ExTRI2; PMID 23255607
- KDM1A: ExTRI2 (0 up, 2 down); PMID 26700437, 37812385
- PXDN: ExTRI2, SIGNOR (0 up, 5 down); PMID 29305973
- EIF4EBP1: ExTRI2 (0 up, 3 down); PMID 29263324
- MIRLET7A1: ExTRI2; PMID 30276140
- COX8A: ExTRI2; PMID 25651912, 22637725
- MARVELD2 (MARVEL domain containing 2): ExTRI2 (0 up, 3 down); PMID 20332670
- KLF4: ExTRI2 (0 up, 2 down); PMID 30577808, 37454109
- INSM2: ExTRI2; PMID 35786158
- GSK3B: ExTRI2 (0 up, 2 down); PMID 29290941, 24604208, 32664538, 24495179
- PFKP: ExTRI2 (0 up, 2 down); PMID 28176759
- INS (insulin): NTNU Curated; PMID 16556769
- COL2A1: ExTRI2, GEREDB (0 up, 2 down); PMID 12917416, 21945074
- PCNA: ExTRI2 (0 up, 4 down); PMID 15870867
- MIR145: ExTRI2 (0 up, 2 down); PMID 29475734
- PRKD1: ExTRI2; PMID 30451989
- SOD2: ExTRI2 (0 up, 2 down); PMID 34808498
- NR2F6: ExTRI2; PMID 25505127
- AXIN2: ExTRI2; PMID 33471184, 34026424
- PXN: ExTRI2; PMID 26358373
- PTEN: ExTRI2, NTNU Curated (0 up, 10 down); PMID 18172008, 24675890, 30814496, 20827424, 30112032, 22158034, 22248055
- TP63: ExTRI2 (1 up, 1 down); PMID 20150431, 17909026
- HNF1A (HNF1 homeobox A): ExTRI2; PMID 33158813
- MUC1: ExTRI2, NTNU Curated (1 up, 3 down); PMID 12161443, 24384091
- SETD7: ExTRI2; PMID 27132511
- ACACB: ExTRI2 (0 up, 4 down); PMID 32487689, 32927665
- HES1: ExTRI2; PMID 29228645
- NODAL: ExTRI2; PMID 25962578
- CLDN5: ExTRI2; PMID 25961453
- WDTC1: ExTRI2; PMID 27851965
- DDX21: ExTRI2; PMID 30165191
- CLDN7: ExTRI2, SIGNOR (0 up, 5 down); PMID 19277896, 24293287, 25123931
- USP4: ExTRI2 (0 up, 4 down); PMID 35841383, 31936290
- YWHAQ: ExTRI2; PMID 20421926
- TIMP2: ExTRI2; PMID 30975732

Targets with no sign in the literature, given a positive sign by the database's default rules (55):
- ACTG2 (actin gamma 2, smooth muscle): ExTRI2; PMID 26837280
- ADM (adrenomedullin): ExTRI2; PMID 29367759
- ANXA5 (annexin A5): ExTRI2; PMID 29520611
- ARG1 (arginase 1): ExTRI2; PMID 37996700
- BSG (basigin (Ok blood group)): ExTRI2; PMID 21532623
- CCDC12 (coiled-coil domain containing 12): ExTRI2; PMID 35217636
- CCL7 (C-C motif chemokine ligand 7): ExTRI2; PMID 24242829
- CCN3 (cellular communication network factor 3): ExTRI2; PMID 33313663
- CDC25B (cell division cycle 25B): ExTRI2; PMID 24719096
- CREB3L1 (cAMP responsive element binding protein 3 like 1): ExTRI2; PMID 32945534
- CSF2 (colony stimulating factor 2): ExTRI2; PMID 29593211
- DACH1 (dachshund family transcription factor 1): ExTRI2; PMID 25775416
- EDA (ectodysplasin A): ExTRI2; PMID 37964360
- ERBB3 (erb-b2 receptor tyrosine kinase 3): ExTRI2; PMID 32370157
- ETV1 (ETS variant transcription factor 1): ExTRI2; PMID 32945534
- GPLD1 (glycosylphosphatidylinositol specific phospholipase D1): ExTRI2; PMID 26781944, 36933898
- HDAC1 (histone deacetylase 1): ExTRI2; PMID 32354171
- HJV (hemojuvelin BMP co-receptor): ExTRI2; PMID 21863061
- HK1 (hexokinase 1): ExTRI2; PMID 37527178
- IRS1 (insulin receptor substrate 1): ExTRI2; PMID 30770779
- ITGB3 (integrin subunit beta 3): ExTRI2; PMID 16034310
- KCND3 (potassium voltage-gated channel subfamily D member 3): ExTRI2; PMID 29616558
- KLF7 (KLF transcription factor 7): ExTRI2; PMID 32945534
- KLF9 (KLF transcription factor 9): ExTRI2; PMID 32945534
- L1CAM (L1 cell adhesion molecule): ExTRI2; PMID 21109948
- LAMA4 (laminin subunit alpha 4): ExTRI2; PMID 18496706
- LOXL2 (lysyl oxidase like 2): ExTRI2; PMID 24239292
- MAPKAPK5 (MAPK activated protein kinase 5): ExTRI2; PMID 32690100
- MIR26A1 (microRNA 26a-1): ExTRI2; PMID 25907560
- MIR26B (microRNA 26b): ExTRI2; PMID 25907560
- MITF (melanocyte inducing transcription factor): ExTRI2; PMID 32945534
- MMP16 (matrix metallopeptidase 16): ExTRI2; PMID 25399738
- MUC2 (mucin 2, oligomeric mucus/gel-forming): ExTRI2; PMID 9991287
- NEFL (neurofilament light chain): ExTRI2; PMID 33313663
- NME2 (NME/NM23 nucleoside diphosphate kinase 2): ExTRI2; PMID 16034310
- NR4A1 (nuclear receptor subfamily 4 group A member 1): ExTRI2; PMID 28240261
- NR5A1 (nuclear receptor subfamily 5 group A member 1): ExTRI2; PMID 24832596
- P4HB (prolyl 4-hydroxylase subunit beta): ExTRI2; PMID 32565952
- PER1 (period circadian regulator 1): ExTRI2; PMID 21828288
- PERP (p53 apoptosis effector related to PMP22): ExTRI2; PMID 32370157
- RARA (retinoic acid receptor alpha): ExTRI2; PMID 32945534
- RELA (RELA proto-oncogene, NF-kB subunit): ExTRI2; PMID 25618241
- RPSA (ribosomal protein SA): ExTRI2; PMID 36497426
- S100A16 (S100 calcium binding protein A16): ExTRI2; PMID 31118765
- SDC1 (syndecan 1): ExTRI2; PMID 24424718
- SMAD7 (SMAD family member 7): ExTRI2; PMID 19010789
- SNAI3 (snail family transcriptional repressor 3): ExTRI2; PMID 10606664
- ST6GAL1 (ST6 beta-galactoside alpha-2,6-sialyltransferase 1): ExTRI2; PMID 15282210
- STAMBPL1 (STAM binding protein like 1): ExTRI2; PMID 32636467
- TET1 (tet methylcytosine dioxygenase 1): ExTRI2; PMID 33953349
- TPX2 (TPX2 microtubule nucleation factor): ExTRI2; PMID 35395834
- UCHL1 (ubiquitin C-terminal hydrolase L1): ExTRI2; PMID 23567262
- XYLT1 (xylosyltransferase 1): ExTRI2; PMID 36871637
- YWHAE (tyrosine 3-monooxygenase/tryptophan 5-monooxygenase activation protein epsilon): ExTRI2; PMID 20421926
- YWHAZ (tyrosine 3-monooxygenase/tryptophan 5-monooxygenase activation protein zeta): ExTRI2; PMID 20421926
